Rere: innate immunity interactions
Curated in InnateDB. Organism: Mus musculus.

- Complex of 291 interactors (physical association; G3bp1 rna, Mug1 rna, Sepsecs rna, Kif24 rna, Rtn3 rna, Tmem210 rna, Bpifb5 rna, Bcas1 rna, Mamld1 rna, 4933411K16Rik rna, Mfge8 rna, Tead3 rna, Cope rna, P4htm rna, Dnttip1 rna, Rab11fip2 rna, Dnajc10 rna, Src rna, Fbxo28 rna, Fstl4 rna, Mrpl15 rna, Zc3h10 rna, Mob3b rna, Mt4 rna, Bdkrb1 rna, Hmox1 rna, 6030452D12Rik rna, Ubr3 rna, Ikbke rna, Ctnna1 rna, Dcaf7 rna, Kndc1 rna, Camk1g rna, Dcaf5 rna, Hira rna, Ranbp2 rna, Kpnb1 rna, Mink1 rna, BC025446 rna, 1700019G17Rik rna, Ddx17 rna, Taar9 rna, Pgf rna, Mapk8ip2 rna, Rps2 rna, Slc25a4 rna, Chid1 rna, Slc25a1 rna, Pycrl rna, Tmprss3 rna, Gm6460 rna, Draxin rna, Tnxb rna, Fus rna, Rangap1 rna, Stk17b rna, Gtpbp6 rna, Fgfr4 rna, Miox rna, 2310061C15Rik rna, Tnrc6c rna, Nlrc5 rna, Epn1 rna, Dlst rna, Neu1 rna, Asb13 rna, Rere rna, Luc7l2 rna, Srsf1 rna, Ccnc rna, Ebf4 rna, Chd4 rna, Mknk2 rna, Hadh rna, Scarf2 rna, 2310036O22Rik rna, Acsf2 rna, Cxcr4 rna, Ddi2 rna, Mtch2 rna, Zfp692 rna, Ifngr2 rna, March6 rna, Rundc3a rna, Snhg3 rna, Kpna2 rna, Sox15 rna, BC005537 rna, Hdac10 rna, Pcsk7 rna, Npm3 rna, Pfkl rna, Gabarap rna, Serpina10 rna, Ddx51 rna, Sdk2 rna, Csnk1g2 rna, Pi4ka rna, Rnf115 rna, Sumo3 rna, Gnpat rna, Masp2 rna, Tbrg4 rna, Vamp2 rna, Sdf2l1 rna, Alg9 rna, Cth rna, Parvg rna, Tssk5 rna, Sh3rf1 rna, Zranb2 rna, Sec24c rna, Recql5 rna, Psmd6 rna, Parl rna, Rsl24d1 rna, Rnf5 rna, Mdn1 rna, Rab4b rna, Rexo1 rna, Thumpd3 rna, Atp13a2 rna, Pou2af1 rna, Timm23 rna, Chd3 rna, Tmbim6 rna, Ifrd2 rna, Srsf5 rna, Gnas rna, Smg5 rna, Hnrnpab rna, Mal rna, Pex19 rna, Srpr rna, Rnf4 rna, Olfr1163 rna, Traf2 rna, Bap1 rna, Aspa rna, Shisa5 rna, Acaca rna, Ddx50 rna, Olfr684 rna, Rbx1 rna, Coq6 rna, Dtnb rna, Eif4g1 rna, Morc2a rna, Opn5 rna, Anapc2 rna, Lrrc33 rna, Rabggtb rna, Pdia6 rna, Tcf3 rna, Glt8d1 rna, Wdr61 rna, Inhbb rna, Adnp2 rna, Ilf3 rna, Ubp1 rna, Ranbp3 rna, R3hdm1 rna, Mcm7 rna, Xrn2 rna, Hiat1 rna, Mcm4 rna, Pa2g4 rna, P2rx4 rna, Dand5 rna, Slc29a1 rna, Elovl1 rna, Ccna2 rna, Rbm38 rna, Dtymk rna, Appbp2 rna, ORF61 rna, Mef2d rna, Mkrn1 rna, Tkt rna, Ddx49 rna, Dgkz rna, Amy1 rna, Nat10 rna, Ankzf1 rna, Cabin1 rna, Ptp4a2 rna, Lactb2 rna, Pml rna, Imp3 rna, Polr2d rna, Bst2 rna, Emd rna, 2010204K13Rik rna, D4Wsu53e rna, Lrrc71 rna, Rcl1 rna, Arhgap23 rna, Ahcy rna, Bhlhe40 rna, Cyb5r1 rna, Bag3 rna, Ivns1abp rna, Lphn1 rna, Ak2 rna, Spcs3 rna, Tug1 rna, Nedd8 rna, B4galt1 rna, Pitpnm2 rna, 2410001C21Rik rna, Actc1 rna, Rasal1 rna, Rnf123 rna, TDPOZ1 rna, 1300001I01Rik rna, Xrcc6bp1 rna, Rer1 rna, Cyb5b rna, Pcnp rna, Stmn1 rna, Nup62 rna, Gna11 rna, Ncapd2 rna, Dpp7 rna, Vipas39 rna, Arfgap1 rna, Cd72 rna, Mll2 rna, Klhdc2 rna, Mll3 rna, Rmnd1 rna, 2810008D09Rik rna, Wdr77 rna, Slc35c2 rna, Tlk2 rna, Pdcd6 rna, Irf3 rna, Rgl2 rna, Rrnad1 rna, Clk1 rna, BC005624 rna, Zcchc17 rna, Fermt3 rna, Dync1li1 rna, Ing4 rna, Ace rna, Mettl22 rna, Tef rna, Dnaja3 rna, Pafah1b3 rna, Pdcd11 rna, Atp2a1 rna, Sall1 rna, Ctsa rna, Atg4d rna, Rbm6 rna, Slc25a12 rna, Psmb7 rna, Dctn2 rna, Ino80 rna, Chtop rna, Fbxl3 rna, Bmi1 rna, Csnk1d rna, Arl1 rna, Clcn4-2 rna, Tuba3a rna, Oxct1 rna, Trim25 rna, Tbc1d23 rna, Pnp rna, Mbtd1 rna, Trim11 rna, Akt3 rna, Kif1c rna, Prpsap1 rna, Smap2 rna, Larp1 rna, Olfr456 rna, Supt4h1 rna, Spata2 rna, Uhrf1bp1l rna, Sae1 rna). rna immunoprecipitation, B cell, spleen, PMID 23553835
- Tal1 interacts with Rere (physical association; Rere dna). chromatin immunoprecipitation assay, hematopoietic progenitor cell, hematopoietic cell line, PMID 19346495